Regulon: IscR regulon
Organism: Actinobacillus succinogenes 130Z
Source: RegPrecise 3
Regulator type: Transcription factor
Regulation mode: activator (repressor)
Size: 11 genes in 3 operons
Method: comparative genomics reconstruction; positions are relative to the first gene's start codon
Biological process: Iron-sulfur cluster biogenesis
Effector: Iron-sulfur cluster redox state
Regulator family: Rrf2
Regulator locus tag: Asuc_0863
Regulog: IscR - Pasteurellales

Regulated operons:
Operon nfuA
  Site: ATTTCCGACCGTAAAACTCAGATAA at -40 (score 4.6)
  nfuA (Asuc_0296): NfuA Fe-S protein maturation
Operon iscR-iscS-iscU-iscA-hscB-hscA-fdx-yfhJ
  Site: ATAGTTGATTAATTTGGTTGGTTAT at -64 (score 6)
  iscR (Asuc_0863): Iron-sulfur cluster regulator IscR
  iscS (Asuc_0864): Cysteine desulfurase (EC 2.8.1.7), IscS subfamily
  iscU (Asuc_0865): Iron-sulfur cluster assembly scaffold protein IscU
  iscA (Asuc_0866): Iron binding protein IscA for iron-sulfur cluster assembly
  hscB (Asuc_0867): Chaperone protein HscB
  hscA (Asuc_0868): Chaperone protein HscA
  fdx (Asuc_0869): ferredoxin, 2Fe-2S type, ISC system
  yfhJ (Asuc_0870): putative Fe-S cluster assembly protein
Operon erpA-yacL
  Site: ATCCTTGAACGAATCAGTCGGTTAT at -73 (score 5.7)
  erpA (Asuc_1030): ErpA, essential respiratory protein A / probable iron binding protein from the HesB_IscA_SufA family
  yacL (Asuc_1029): Conserved hypothetical protein
